bromoxynil
Danio rerio, Comparative Toxicogenomics Database, MeSH C006826

Effects on cell and tissue processes:
- bromoxynil results in decreased blood circulation, in Embryo, Nonmammalian (PMID 34990119)
- bromoxynil affects embryo development, in Embryo, Nonmammalian, Heart (PMID 34990119)
- bromoxynil affects embryo development, in Embryo, Nonmammalian (PMID 34990119)
- [bromoxynil affects embryo development] which results in decreased heart development, in Embryo, Nonmammalian, Heart (PMID 34990119)
- Sulfobromophthalein promotes the reaction [bromoxynil affects embryo development], in Embryo, Nonmammalian (PMID 34990119)
- bromoxynil results in decreased heart contraction, in Embryo, Nonmammalian, Heart (PMID 34990119)
- bromoxynil results in decreased heart development, in Embryo, Nonmammalian, Heart (PMID 34990119)
- bromoxynil affects regulation of heart rate, in Embryo, Nonmammalian, Heart (PMID 34990119)
